RHEA:84667: (2E,6Z,9Z,12Z)-octadecatetraenoyl-CoA + H2O = (3S)-hydroxy-(6Z,9Z,12Z)-octadecatrienoyl-CoA

Left side:
- (2E,6Z,9Z,12Z)-octadecatetraenoyl-CoA [(2E,6Z,9Z,12Z)-octadecatetraenoyl-CoA(4−)]: CHEBI:233778; formula C39H58N7O17P3S, charge -4; SMILES CCCCC/C=C\C/C=C\C/C=C\CC/C=C/C(=O)SCCNC(=O)CCNC(=O)[C@H](O)C(C)(C)COP(=O)([O-])OP(=O)([O-])OC[C@H]1O[C@@H](n2cnc3c(N)ncnc32)[C@H](O)[C@@H]1OP(=O)([O-])[O-]
- H2O [water]: CHEBI:15377; formula H2O, charge 0; SMILES O
Right side:
- (3S)-hydroxy-(6Z,9Z,12Z)-octadecatrienoyl-CoA [(3S,6Z,9Z,12Z)-3-hydroxyoctadecatrienoyl-CoA(4−)]: CHEBI:233839; formula C39H60N7O18P3S, charge -4; SMILES CCCCC/C=C\C/C=C\C/C=C\CC[C@H](O)CC(=O)SCCNC(=O)CCNC(=O)[C@H](O)C(C)(C)COP(=O)([O-])OP(=O)([O-])OC[C@H]1O[C@@H](n2cnc3c(N)ncnc32)[C@H](O)[C@@H]1OP(=O)([O-])[O-]
Reaction SMILES (left to right): CCCCC/C=C\C/C=C\C/C=C\CC/C=C/C(=O)SCCNC(=O)CCNC(=O)[C@H](O)C(C)(C)COP(=O)([O-])OP(=O)([O-])OC[C@H]1O[C@@H](N2C=NC3=C2N=CN=C3N)[C@H](O)[C@@H]1OP(=O)([O-])[O-].[H]O[H]>>CCCCC/C=C\C/C=C\C/C=C\CC[C@H](O)CC(=O)SCCNC(=O)CCNC(=O)[C@H](O)C(C)(C)COP(=O)([O-])OP(=O)([O-])OC[C@H]1O[C@@H](N2C=NC3=C2N=CN=C3N)[C@H](O)[C@@H]1OP(=O)([O-])[O-]
Status: preliminary, chemically balanced.
Gene Ontology function: GO:0018812 3-hydroxyacyl-CoA dehydratase activity
Comment: Inferred from experimental evidence in parent RHEA:78915.
Specific form of: a long-chain (3S)-3-hydroxy fatty acyl-CoA = a long-chain (2E)-enoyl-CoA + H2O (RHEA:78915)

Enzymes curated in Swiss-Prot (4 proteins, 4 organisms):
- Homo sapiens (Human): HADHA, Trifunctional enzyme subunit alpha, mitochondrial (P40939; physiological direction left-to-right; curator inference; PMID:1550553, PMID:38372965, PMID:8135828, PMID:8163672)
- Mus musculus (Mouse): Hadha, Trifunctional enzyme subunit alpha, mitochondrial (Q8BMS1; physiological direction left-to-right; by similarity)
- Rattus norvegicus (Rat): Hadha, Trifunctional enzyme subunit alpha, mitochondrial (Q64428; physiological direction left-to-right; by similarity)
- Sus scrofa (Pig): HADHA, Trifunctional enzyme subunit alpha, mitochondrial (Q29554; physiological direction left-to-right; by similarity)

Literature: PMID:26474213
